Reaction catalysed:
- allyl alcohol + NADP(+) = acrolein + NADPH + H(+)
Rhea reactions: allyl alcohol + NADP(+) = acrolein + NADPH + H(+) (RHEA:12168)
Cofactors recorded on its proteins: Zn(2+) (1)
Pathways recorded on its proteins:
- Cofactor metabolism; retinol metabolism (1)

Swiss-Prot proteins (17 in 10 organisms):
- Bos taurus (Bovine): AKR1A1 (Q3ZCJ2), AKR1B1 (P16116)
- Cricetulus griseus (Chinese hamster) (Cricetulus barabensis griseus): AKR1A1 (O70473)
- Drosophila melanogaster (Fruit fly): Ar1 (M9PF61)
- Homo sapiens (Human): AKR1A1 (P14550), AKR1B10 (O60218), AKR1B15 (C9JRZ8), AKR1B1 (P15121)
- Mus musculus (Mouse): Akr1a1 (Q9JII6), Akr1b1 (P45376)
- Oryctolagus cuniculus (Rabbit): AKR1B1 (P15122)
- Pongo abelii (Sumatran orangutan) (Pongo pygmaeus abelii): AKR1A1 (Q5R5D5)
- Rattus norvegicus (Rat): Akr1a1 (P51635), Akr1b1 (P07943)
- Saccharomyces cerevisiae (strain ATCC 204508 / S288c) (Baker's yeast): ADH1 (P00330)
- Sus scrofa (Pig): AKR1A1 (P50578), AKR1B1 (P80276)

This is EC 1.1.1.54, allyl-alcohol dehydrogenase.
Class: Oxidoreductases (EC 1.-.-.-) > Acting on the CH-OH group of donors (EC 1.1.-.-) > With NAD(+) or NADP(+) as acceptor (EC 1.1.1.-)
Comments:
- Also acts on saturated primary alcohols.
